CD83: innate immunity interactions
Curated in InnateDB. Organism: Homo sapiens.

CD83 interacts with GORASP2 (physical association; CD83 dna). anti bait coimmunoprecipitation, dendritic cell, peripheral blood mononuclear cell, PMID 25701785
ELAVL1 interacts with CD83 (transcriptional regulation; CD83 rna). electrophoretic mobility supershift assay, PMID 16484227
IRF1 interacts with CD83 (physical association; IRF1 rna, CD83 dna). electrophoretic mobility supershift assay, dendritic cell, peripheral blood mononuclear cell, PMID 23339870
IRF2 interacts with CD83 (physical association; CD83 dna). electrophoretic mobility supershift assay, dendritic cell, peripheral blood mononuclear cell, PMID 23339870
IRF5 interacts with CD83 (physical association; CD83 dna). electrophoretic mobility supershift assay, dendritic cell, peripheral blood mononuclear cell, PMID 23339870
NFKB1 interacts with CD83 (physical association; CD83 dna). electrophoretic mobility supershift assay, dendritic cell, peripheral blood mononuclear cell, PMID 23339870
REL interacts with CD83 (physical association; CD83 dna). electrophoretic mobility supershift assay, dendritic cell, peripheral blood mononuclear cell, PMID 23339870
RELA interacts with CD83 (physical association; CD83 dna). chromatin immunoprecipitation assay, dendritic cell, peripheral blood mononuclear cell, PMID 23339870